OR4N2 (Homo sapiens): relations recorded in Comparative Toxicogenomics Database
Gene-to-gene relations here were derived automatically, often by joining two papers through a shared chemical. They need not mean that one gene acts on the other.

OR4N2 is affected by CGP 52608 [PMID 28238834].
OR4N2 is in a complex with RORA.